# C1b-C2a:O1a-*:C1c-C2c; C1c-C2c:*-*:C1b+C1b+C6a-C1b+C2a+C6a
KEGG reaction class RC01917 (atom-type changes at the reaction centre, the different atoms and the matched atoms)

Substrate-product pairs
* 2-Methyleneglutarate / (S)-2-(Hydroxymethyl)glutarate

Reactions
* (S)-2-(Hydroxymethyl)glutarate <=> 2-Methyleneglutarate + H2O (R07986)

Pathways
* Nicotinate and nicotinamide metabolism (rn00760)
* Microbial metabolism in diverse environments (rn01120)
